Pathway: L-isoleucine biosynthesis
Organism: Synechococcus sp. (strain JA-2-3B'a(2-13)) (Cyanobacteria bacterium Yellowstone B-Prime)

Class: Amino-acid biosynthesis

Sub-pathway: L-isoleucine from 2-oxobutanoate
Step 2 of 4: Ketol-acid reductoisomerase (NADP(+)), gene ilvC (CYB_1789), UniProt Q2JKN5, EC 1.1.1.86
  (2R)-2,3-dihydroxy-3-methylbutanoate + NADP(+) = (2S)-2-acetolactate + NADPH + H(+) [RHEA:22068]
  (2R,3R)-2,3-dihydroxy-3-methylpentanoate + NADP(+) = (S)-2-ethyl-2-hydroxy-3-oxobutanoate + NADPH + H(+) [RHEA:13493]
  Cofactors: Mg(2+)
  Evidence for the pathway: by sequence model
Step 3 of 4: Dihydroxy-acid dehydratase, gene ilvD (CYB_1987), UniProt Q2JK60, EC 4.2.1.9
  (2R)-2,3-dihydroxy-3-methylbutanoate => 3-methyl-2-oxobutanoate + H2O [RHEA:24809]
  (2R,3R)-2,3-dihydroxy-3-methylpentanoate => (S)-3-methyl-2-oxopentanoate + H2O [RHEA:27694]
  Cofactors: [2Fe-2S] cluster, Mg(2+)
  Function: Functions in the biosynthesis of branched-chain amino acids. Catalyzes the dehydration of (2R,3R)-2,3-dihydroxy-3-methylpentanoate (2,3-dihydroxy-3-methylvalerate) into 2-oxo-3-methylpentanoate (2-oxo-3-methylvalerate) and of (2R)-2,3-dihydroxy-3-methylbutanoate (2,3-dihydroxyisovalerate) into 2-oxo-3-methylbutanoate (2-oxoisovalerate), the penultimate precursor to L-isoleucine and L-valine, respectively.
  Evidence for the pathway: by sequence model
